Curated chemical-gene interactions, Comparative Toxicogenomics Database (part 1 of 2)
Organism: Mus musculus

Interactions in context:
- ALPL protein results in increased degradation of the compound (PMID 17383965)
- [ALPL protein results in increased degradation of the compound] which results in increased abundance of Phosphates (PMID 17383965)
- [Ascorbic Acid co-treated with Dexamethasone co-treated with the compound] results in increased expression of ALPL mRNA (PMID 26492236)
- [the compound co-treated with Ascorbic Acid] results in increased expression of ALPL mRNA (PMID 38914176)
- [Dexamethasone co-treated with Ascorbic Acid co-treated with the compound] affects the expression of ALPL mRNA (PMID 28921615)
- Diethylhexyl Phthalate affects the reaction [[Dexamethasone co-treated with Ascorbic Acid co-treated with the compound] affects the expression of ALPL mRNA] (PMID 28921615)
- Diphosphates inhibits the reaction [ALPL protein results in increased degradation of the compound] (PMID 17383965)
- Diphosphates inhibits the reaction [[ALPL protein results in increased degradation of the compound] which results in increased abundance of Phosphates] (PMID 17383965)
- mono-(2-ethylhexyl)phthalate affects the reaction [[Dexamethasone co-treated with Ascorbic Acid co-treated with the compound] affects the expression of ALPL mRNA] (PMID 28921615)
- N-(oxo-5,6-dihydrophenanthridin-2-yl)-N,N-dimethylacetamide hydrochloride inhibits the reaction [[Ascorbic Acid co-treated with Dexamethasone co-treated with the compound] results in increased expression of ALPL mRNA] (PMID 26492236)
- Particulate Matter inhibits the reaction [[the compound co-treated with Ascorbic Acid] results in increased expression of ALPL mRNA] (PMID 38914176)
- 4-(4-fluorophenyl)-2-(4-hydroxyphenyl)-5-(4-pyridyl)imidazole inhibits the reaction [[[Dexamethasone co-treated with the compound co-treated with Ascorbic Acid] co-treated with fasudil] results in increased expression of BGLAP mRNA] (PMID 31935364)
- 4-(4-fluorophenyl)-2-(4-hydroxyphenyl)-5-(4-pyridyl)imidazole inhibits the reaction [[[Dexamethasone co-treated with the compound co-treated with Ascorbic Acid] co-treated with fasudil] results in increased expression of BGLAP protein] (PMID 31935364)
- Allethrins inhibits the reaction [[Ascorbic Acid co-treated with the compound co-treated with Dexamethasone co-treated with INS protein] results in increased expression of BGLAP mRNA] (PMID 32473317)
- [Ascorbic Acid co-treated with the compound co-treated with Dexamethasone co-treated with INS protein] results in increased expression of BGLAP mRNA (PMID 32473317)
- [Ascorbic Acid co-treated with Dexamethasone co-treated with the compound] results in increased expression of BGLAP mRNA (PMID 26492236)
- [Ascorbic Acid co-treated with Dexamethasone co-treated with the compound] results in increased expression of BGLAP protein (PMID 26492236)
- [the compound co-treated with Ascorbic Acid] results in increased expression of BGLAP mRNA (PMID 38914176)
- d,d-T80-prallethrin inhibits the reaction [[Ascorbic Acid co-treated with the compound co-treated with Dexamethasone co-treated with INS protein] results in increased expression of BGLAP mRNA] (PMID 32473317)
- [Dexamethasone co-treated with Ascorbic Acid co-treated with the compound] affects the expression of BGLAP mRNA (PMID 28921615)
- [[Dexamethasone co-treated with the compound co-treated with Ascorbic Acid] co-treated with fasudil] results in increased expression of BGLAP mRNA (PMID 31935364)
- [[Dexamethasone co-treated with the compound co-treated with Ascorbic Acid] co-treated with fasudil] results in increased expression of BGLAP protein (PMID 31935364)
- Diethylhexyl Phthalate affects the reaction [[Dexamethasone co-treated with Ascorbic Acid co-treated with the compound] affects the expression of BGLAP mRNA] (PMID 28921615)
- mono-(2-ethylhexyl)phthalate affects the reaction [[Dexamethasone co-treated with Ascorbic Acid co-treated with the compound] affects the expression of BGLAP mRNA] (PMID 28921615)
- N-(oxo-5,6-dihydrophenanthridin-2-yl)-N,N-dimethylacetamide hydrochloride inhibits the reaction [[Ascorbic Acid co-treated with Dexamethasone co-treated with the compound] results in increased expression of BGLAP mRNA] (PMID 26492236)
- N-(oxo-5,6-dihydrophenanthridin-2-yl)-N,N-dimethylacetamide hydrochloride inhibits the reaction [[Ascorbic Acid co-treated with Dexamethasone co-treated with the compound] results in increased expression of BGLAP protein] (PMID 26492236)
- Particulate Matter inhibits the reaction [[the compound co-treated with Ascorbic Acid] results in increased expression of BGLAP mRNA] (PMID 38914176)
- Pioglitazone inhibits the reaction [[Ascorbic Acid co-treated with the compound co-treated with Dexamethasone co-treated with INS protein] results in increased expression of BGLAP mRNA] (PMID 32473317)
- quinoxyfen inhibits the reaction [[Ascorbic Acid co-treated with the compound co-treated with Dexamethasone co-treated with INS protein] results in increased expression of BGLAP mRNA] (PMID 32473317)
- Rosiglitazone inhibits the reaction [[Ascorbic Acid co-treated with the compound co-treated with Dexamethasone co-treated with INS protein] results in increased expression of BGLAP mRNA] (PMID 32473317)
- SMAD4 protein inhibits the reaction [Particulate Matter inhibits the reaction [[the compound co-treated with Ascorbic Acid] results in increased expression of BGLAP mRNA]] (PMID 38914176)
- Tretinoin inhibits the reaction [[Ascorbic Acid co-treated with the compound co-treated with Dexamethasone co-treated with INS protein] results in increased expression of BGLAP mRNA] (PMID 32473317)
- triphenyltin hydroxide inhibits the reaction [[Ascorbic Acid co-treated with the compound co-treated with Dexamethasone co-treated with INS protein] results in increased expression of BGLAP mRNA] (PMID 32473317)
- [Ascorbic Acid co-treated with Dexamethasone co-treated with the compound] results in increased expression of BMP2 mRNA (PMID 26492236)
- [Ascorbic Acid co-treated with Dexamethasone co-treated with the compound] results in increased expression of BMP2 protein (PMID 26492236)
- N-(oxo-5,6-dihydrophenanthridin-2-yl)-N,N-dimethylacetamide hydrochloride inhibits the reaction [[Ascorbic Acid co-treated with Dexamethasone co-treated with the compound] results in increased expression of BMP2 mRNA] (PMID 26492236)
- N-(oxo-5,6-dihydrophenanthridin-2-yl)-N,N-dimethylacetamide hydrochloride inhibits the reaction [[Ascorbic Acid co-treated with Dexamethasone co-treated with the compound] results in increased expression of BMP2 protein] (PMID 26492236)
- [Ascorbic Acid co-treated with the compound] results in increased expression of CEBPA protein (PMID 14505802)
- [Ascorbic Acid co-treated with the compound co-treated with Dexamethasone] results in increased expression of CITED1 mRNA (PMID 28189605)
- cadmium sulfate inhibits the reaction [[Ascorbic Acid co-treated with the compound co-treated with Dexamethasone] results in increased expression of CITED1 mRNA] (PMID 28189605)
- 4-(4-fluorophenyl)-2-(4-hydroxyphenyl)-5-(4-pyridyl)imidazole inhibits the reaction [[[Dexamethasone co-treated with the compound co-treated with Ascorbic Acid] co-treated with fasudil] results in increased expression of COL1A1 mRNA] (PMID 31935364)
- [[Dexamethasone co-treated with the compound co-treated with Ascorbic Acid] co-treated with fasudil] results in increased expression of COL1A1 mRNA (PMID 31935364)
- [Dexamethasone co-treated with Ascorbic Acid co-treated with the compound] affects the expression of CTNNB1 mRNA (PMID 28921615)
- [Dexamethasone co-treated with Ascorbic Acid co-treated with the compound] affects the phosphorylation of CTNNB1 protein (PMID 28921615)
- Diethylhexyl Phthalate affects the reaction [[Dexamethasone co-treated with Ascorbic Acid co-treated with the compound] affects the expression of CTNNB1 mRNA] (PMID 28921615)
- Diethylhexyl Phthalate affects the reaction [[Dexamethasone co-treated with Ascorbic Acid co-treated with the compound] affects the phosphorylation of CTNNB1 protein] (PMID 28921615)
- Lithium Chloride affects the reaction [Diethylhexyl Phthalate affects the reaction [[Dexamethasone co-treated with Ascorbic Acid co-treated with the compound] affects the phosphorylation of CTNNB1 protein]] (PMID 28921615)
- Lithium Chloride affects the reaction [mono-(2-ethylhexyl)phthalate affects the reaction [[Dexamethasone co-treated with Ascorbic Acid co-treated with the compound] affects the phosphorylation of CTNNB1 protein]] (PMID 28921615)
- mono-(2-ethylhexyl)phthalate affects the reaction [[Dexamethasone co-treated with Ascorbic Acid co-treated with the compound] affects the expression of CTNNB1 mRNA] (PMID 28921615)
- mono-(2-ethylhexyl)phthalate affects the reaction [[Dexamethasone co-treated with Ascorbic Acid co-treated with the compound] affects the phosphorylation of CTNNB1 protein] (PMID 28921615)
- T 0070907 affects the reaction [Diethylhexyl Phthalate affects the reaction [[Dexamethasone co-treated with Ascorbic Acid co-treated with the compound] affects the phosphorylation of CTNNB1 protein]] (PMID 28921615)
- T 0070907 affects the reaction [mono-(2-ethylhexyl)phthalate affects the reaction [[Dexamethasone co-treated with Ascorbic Acid co-treated with the compound] affects the phosphorylation of CTNNB1 protein]] (PMID 28921615)
- [Ascorbic Acid co-treated with the compound co-treated with Dexamethasone] results in decreased expression of DPPA2 mRNA (PMID 28189605)
- [Dexamethasone co-treated with Ascorbic Acid co-treated with the compound] affects the expression of ESR1 protein (PMID 28921615)
- Diethylhexyl Phthalate affects the reaction [[Dexamethasone co-treated with Ascorbic Acid co-treated with the compound] affects the expression of ESR1 protein] (PMID 28921615)
- mono-(2-ethylhexyl)phthalate affects the reaction [[Dexamethasone co-treated with Ascorbic Acid co-treated with the compound] affects the expression of ESR1 protein] (PMID 28921615)
- [Ascorbic Acid co-treated with the compound co-treated with Dexamethasone co-treated with INS1 protein co-treated with Firemaster 550] results in increased expression of FABP4 mRNA (PMID 25062436)
- [Ascorbic Acid co-treated with the compound co-treated with Dexamethasone co-treated with INS1 protein co-treated with triphenyl phosphate] results in increased expression of FABP4 mRNA (PMID 25062436)
- [Ascorbic Acid co-treated with the compound co-treated with Dexamethasone co-treated with INS protein] results in increased expression of FABP4 mRNA (PMID 32473317)
- d,d-T80-prallethrin promotes the reaction [[Ascorbic Acid co-treated with the compound co-treated with Dexamethasone co-treated with INS protein] results in increased expression of FABP4 mRNA] (PMID 32473317)
- Pioglitazone promotes the reaction [[Ascorbic Acid co-treated with the compound co-treated with Dexamethasone co-treated with INS protein] results in increased expression of FABP4 mRNA] (PMID 32473317)
- Rosiglitazone promotes the reaction [[Ascorbic Acid co-treated with the compound co-treated with Dexamethasone co-treated with INS protein] results in increased expression of FABP4 mRNA] (PMID 32473317)
- tetrabromobisphenol A promotes the reaction [[Ascorbic Acid co-treated with the compound co-treated with Dexamethasone co-treated with INS protein] results in increased expression of FABP4 mRNA] (PMID 32473317)
- triphenyltin hydroxide promotes the reaction [[Ascorbic Acid co-treated with the compound co-treated with Dexamethasone co-treated with INS protein] results in increased expression of FABP4 mRNA] (PMID 32473317)
- [Ascorbic Acid co-treated with the compound co-treated with Dexamethasone] results in increased expression of GPC3 mRNA (PMID 28189605)
- cadmium sulfate inhibits the reaction [[Ascorbic Acid co-treated with the compound co-treated with Dexamethasone] results in increased expression of GPC3 mRNA] (PMID 28189605)
- [Ascorbic Acid co-treated with the compound co-treated with Dexamethasone] results in increased expression of HAND2 mRNA (PMID 28189605)
- cadmium sulfate inhibits the reaction [[Ascorbic Acid co-treated with the compound co-treated with Dexamethasone] results in increased expression of HAND2 mRNA] (PMID 28189605)
- [Ascorbic Acid co-treated with Dexamethasone co-treated with the compound] results in increased expression of IBSP mRNA (PMID 26492236)
- N-(oxo-5,6-dihydrophenanthridin-2-yl)-N,N-dimethylacetamide hydrochloride inhibits the reaction [[Ascorbic Acid co-treated with Dexamethasone co-treated with the compound] results in increased expression of IBSP mRNA] (PMID 26492236)
- Allethrins inhibits the reaction [[Ascorbic Acid co-treated with the compound co-treated with Dexamethasone co-treated with INS protein] results in increased expression of SP7 mRNA] (PMID 32473317)
- [Ascorbic Acid co-treated with the compound co-treated with Dexamethasone co-treated with INS protein] results in increased expression of PLIN1 mRNA (PMID 32473317)
- [Ascorbic Acid co-treated with the compound co-treated with Dexamethasone co-treated with INS protein] results in increased expression of PPARG mRNA (PMID 32473317)
- [Ascorbic Acid co-treated with the compound co-treated with Dexamethasone co-treated with INS protein] results in increased expression of RUNX2 mRNA (PMID 32473317)
- [Ascorbic Acid co-treated with the compound co-treated with Dexamethasone co-treated with INS protein] results in increased expression of SP7 mRNA (PMID 32473317)
- d,d-T80-prallethrin inhibits the reaction [[Ascorbic Acid co-treated with the compound co-treated with Dexamethasone co-treated with INS protein] results in increased expression of SP7 mRNA] (PMID 32473317)
- Pioglitazone inhibits the reaction [[Ascorbic Acid co-treated with the compound co-treated with Dexamethasone co-treated with INS protein] results in increased expression of SP7 mRNA] (PMID 32473317)
- Pioglitazone promotes the reaction [[Ascorbic Acid co-treated with the compound co-treated with Dexamethasone co-treated with INS protein] results in increased expression of PLIN1 mRNA] (PMID 32473317)
- quinoxyfen inhibits the reaction [[Ascorbic Acid co-treated with the compound co-treated with Dexamethasone co-treated with INS protein] results in increased expression of SP7 mRNA] (PMID 32473317)
- Rosiglitazone inhibits the reaction [[Ascorbic Acid co-treated with the compound co-treated with Dexamethasone co-treated with INS protein] results in increased expression of RUNX2 mRNA] (PMID 32473317)
- Rosiglitazone inhibits the reaction [[Ascorbic Acid co-treated with the compound co-treated with Dexamethasone co-treated with INS protein] results in increased expression of SP7 mRNA] (PMID 32473317)
- Rosiglitazone promotes the reaction [[Ascorbic Acid co-treated with the compound co-treated with Dexamethasone co-treated with INS protein] results in increased expression of PLIN1 mRNA] (PMID 32473317)
- Rosiglitazone promotes the reaction [[Ascorbic Acid co-treated with the compound co-treated with Dexamethasone co-treated with INS protein] results in increased expression of PPARG mRNA] (PMID 32473317)
- tetrabromobisphenol A inhibits the reaction [[Ascorbic Acid co-treated with the compound co-treated with Dexamethasone co-treated with INS protein] results in increased expression of SP7 mRNA] (PMID 32473317)
- tetrabromobisphenol A promotes the reaction [[Ascorbic Acid co-treated with the compound co-treated with Dexamethasone co-treated with INS protein] results in increased expression of PLIN1 mRNA] (PMID 32473317)
- Tretinoin inhibits the reaction [[Ascorbic Acid co-treated with the compound co-treated with Dexamethasone co-treated with INS protein] results in increased expression of PLIN1 mRNA] (PMID 32473317)
- Tretinoin inhibits the reaction [[Ascorbic Acid co-treated with the compound co-treated with Dexamethasone co-treated with INS protein] results in increased expression of PPARG mRNA] (PMID 32473317)
- Tretinoin inhibits the reaction [[Ascorbic Acid co-treated with the compound co-treated with Dexamethasone co-treated with INS protein] results in increased expression of SP7 mRNA] (PMID 32473317)
- triphenyltin hydroxide inhibits the reaction [[Ascorbic Acid co-treated with the compound co-treated with Dexamethasone co-treated with INS protein] results in increased expression of SP7 mRNA] (PMID 32473317)
- triphenyltin hydroxide promotes the reaction [[Ascorbic Acid co-treated with the compound co-treated with Dexamethasone co-treated with INS protein] results in increased expression of PLIN1 mRNA] (PMID 32473317)
- [Ascorbic Acid co-treated with the compound co-treated with Dexamethasone co-treated with INS1 protein co-treated with Firemaster 550] results in decreased expression of SP7 mRNA (PMID 25062436)
- [Ascorbic Acid co-treated with the compound co-treated with Dexamethasone co-treated with INS1 protein co-treated with triphenyl phosphate] results in decreased expression of SP7 mRNA (PMID 25062436)
- [Ascorbic Acid co-treated with the compound co-treated with Dexamethasone] results in increased expression of MSX2 mRNA (PMID 28189605)
- cadmium sulfate inhibits the reaction [[Ascorbic Acid co-treated with the compound co-treated with Dexamethasone] results in increased expression of MSX2 mRNA] (PMID 28189605)
- [Ascorbic Acid co-treated with Dexamethasone co-treated with the compound] results in increased expression of PARP1 mRNA (PMID 26492236)
- N-(oxo-5,6-dihydrophenanthridin-2-yl)-N,N-dimethylacetamide hydrochloride inhibits the reaction [[Ascorbic Acid co-treated with Dexamethasone co-treated with the compound] results in increased expression of PARP1 mRNA] (PMID 26492236)
- [Ascorbic Acid co-treated with the compound co-treated with Dexamethasone] results in decreased expression of POU5F1 mRNA (PMID 28189605)
- [Ascorbic Acid co-treated with the compound] results in increased expression of PPARG mRNA (PMID 14505802)
- SRC protein promotes the reaction [Tetrachlorodibenzodioxin inhibits the reaction [[Ascorbic Acid co-treated with the compound] results in increased expression of PPARG mRNA]] (PMID 14505802)
- Tetrachlorodibenzodioxin inhibits the reaction [[Ascorbic Acid co-treated with the compound] results in increased expression of PPARG mRNA] (PMID 14505802)
- [Ascorbic Acid co-treated with the compound co-treated with Dexamethasone] results in increased expression of PTH1R mRNA (PMID 28189605)
- cadmium sulfate inhibits the reaction [[Ascorbic Acid co-treated with the compound co-treated with Dexamethasone] results in increased expression of PTH1R mRNA] (PMID 28189605)
- 4-(4-fluorophenyl)-2-(4-hydroxyphenyl)-5-(4-pyridyl)imidazole inhibits the reaction [[[Dexamethasone co-treated with the compound co-treated with Ascorbic Acid] co-treated with fasudil] results in increased expression of RUNX2 mRNA] (PMID 31935364)
- 4-(4-fluorophenyl)-2-(4-hydroxyphenyl)-5-(4-pyridyl)imidazole inhibits the reaction [[[Dexamethasone co-treated with the compound co-treated with Ascorbic Acid] co-treated with fasudil] results in increased expression of RUNX2 protein] (PMID 31935364)
- [Ascorbic Acid co-treated with Dexamethasone co-treated with the compound] results in increased expression of RUNX2 mRNA (PMID 26492236)
- [the compound co-treated with Ascorbic Acid] results in increased expression of RUNX2 mRNA (PMID 38914176)
- [the compound co-treated with Ascorbic Acid] results in increased expression of RUNX2 protein (PMID 38914176)
- [Dexamethasone co-treated with Ascorbic Acid co-treated with the compound] affects the expression of RUNX2 mRNA (PMID 28921615)
- [Dexamethasone co-treated with Ascorbic Acid co-treated with the compound] affects the expression of RUNX2 protein (PMID 28921615)
- [[Dexamethasone co-treated with the compound co-treated with Ascorbic Acid] co-treated with fasudil] results in increased expression of RUNX2 mRNA (PMID 31935364)
- [[Dexamethasone co-treated with the compound co-treated with Ascorbic Acid] co-treated with fasudil] results in increased expression of RUNX2 protein (PMID 31935364)
- Diethylhexyl Phthalate affects the reaction [[Dexamethasone co-treated with Ascorbic Acid co-treated with the compound] affects the expression of RUNX2 mRNA] (PMID 28921615)
- Diethylhexyl Phthalate affects the reaction [[Dexamethasone co-treated with Ascorbic Acid co-treated with the compound] affects the expression of RUNX2 protein] (PMID 28921615)
- [Folic Acid co-treated with Ascorbic Acid co-treated with the compound] results in increased expression of RUNX2 protein (PMID 32324263)
- Lithium Chloride affects the reaction [Diethylhexyl Phthalate affects the reaction [[Dexamethasone co-treated with Ascorbic Acid co-treated with the compound] affects the expression of RUNX2 protein]] (PMID 28921615)
- Lithium Chloride affects the reaction [mono-(2-ethylhexyl)phthalate affects the reaction [[Dexamethasone co-treated with Ascorbic Acid co-treated with the compound] affects the expression of RUNX2 protein]] (PMID 28921615)
- mono-(2-ethylhexyl)phthalate affects the reaction [[Dexamethasone co-treated with Ascorbic Acid co-treated with the compound] affects the expression of RUNX2 mRNA] (PMID 28921615)
- mono-(2-ethylhexyl)phthalate affects the reaction [[Dexamethasone co-treated with Ascorbic Acid co-treated with the compound] affects the expression of RUNX2 protein] (PMID 28921615)
- N-(oxo-5,6-dihydrophenanthridin-2-yl)-N,N-dimethylacetamide hydrochloride inhibits the reaction [[Ascorbic Acid co-treated with Dexamethasone co-treated with the compound] results in increased expression of RUNX2 mRNA] (PMID 26492236)
- Particulate Matter inhibits the reaction [[the compound co-treated with Ascorbic Acid] results in increased expression of RUNX2 mRNA] (PMID 38914176)
- Particulate Matter inhibits the reaction [[the compound co-treated with Ascorbic Acid] results in increased expression of RUNX2 protein] (PMID 38914176)
- SMAD4 protein inhibits the reaction [Particulate Matter inhibits the reaction [[the compound co-treated with Ascorbic Acid] results in increased expression of RUNX2 protein]] (PMID 38914176)
- [Ascorbic Acid co-treated with the compound] results in increased expression of SCD1 mRNA (PMID 14505802)
- SRC protein promotes the reaction [Tetrachlorodibenzodioxin inhibits the reaction [[Ascorbic Acid co-treated with the compound] results in increased expression of SCD1 mRNA]] (PMID 14505802)
- Tetrachlorodibenzodioxin inhibits the reaction [[Ascorbic Acid co-treated with the compound] results in increased expression of SCD1 mRNA] (PMID 14505802)
- [Ascorbic Acid co-treated with Dexamethasone co-treated with the compound] results in increased expression of SMAD1 mRNA (PMID 26492236)
- N-(oxo-5,6-dihydrophenanthridin-2-yl)-N,N-dimethylacetamide hydrochloride inhibits the reaction [[Ascorbic Acid co-treated with Dexamethasone co-treated with the compound] results in increased expression of SMAD1 mRNA] (PMID 26492236)
- [the compound co-treated with Ascorbic Acid] results in decreased phosphorylation of and affects the localization of SMAD2 protein (PMID 38914176)
- Particulate Matter promotes the reaction [[the compound co-treated with Ascorbic Acid] results in decreased phosphorylation of and affects the localization of SMAD2 protein] (PMID 38914176)
- [Ascorbic Acid co-treated with Dexamethasone co-treated with the compound] results in increased expression of SMAD4 mRNA (PMID 26492236)
- [the compound co-treated with Ascorbic Acid co-treated with Particulate Matter] results in decreased expression of SMAD4 protein (PMID 38914176)

Compound: beta-glycerophosphoric acid (MeSH C031463)
